LY 255283
Homo sapiens, Comparative Toxicogenomics Database, MeSH C063823

Interactions in context:
- LY 255283 analog inhibits the reaction [Leukotriene B4 results in increased expression of [ITGAM protein binds to ITGB2 protein]] (PMID 7473568)
- LY 255283 inhibits the reaction [Leukotriene B4 results in increased expression of [ITGAM protein binds to ITGB2 protein]] (PMID 7473568)
- LY 255283 analog binds to and results in decreased activity of LTB4R protein (PMID 7473568)
- LY 255283 analog inhibits the reaction [Leukotriene B4 binds to and results in increased activity of LTB4R protein] (PMID 7473568)
- LY 255283 binds to and results in decreased activity of LTB4R protein (PMID 7473568)
- LY 255283 inhibits the reaction [Leukotriene B4 binds to and results in increased activity of LTB4R protein] (PMID 7473568)

Effects on cell and tissue processes:
- LY 255283 affects the reaction [APP protein modified form results in decreased cellular metabolic process], in Neurons, Cell Line, Tumor (PMID 28721267)
